Reaction catalysed:
- pentanoyl-CoA + glyoxylate + H2O = 3-propylmalate + CoA + H(+)
Rhea reactions: pentanoyl-CoA + glyoxylate + H2O = 3-propylmalate + CoA + H(+) (RHEA:14457)

This is EC 2.3.3.12, 3-propylmalate synthase.
Other names: 3-(n-propyl)-malate synthase; 3-propylmalate glyoxylate-lyase (CoA-pentanoylating); beta-n-propylmalate synthase; n-propylmalate synthase
Class: Transferases (EC 2.-.-.-) > Acyltransferases (EC 2.3.-.-) > Acyl groups converted into alkyl groups on transfer (EC 2.3.3.-)
Comments:
- Formerly EC 4.1.3.11.
